MNXR172025: reaction in the MetaNetX namespace

Reaction: One carbon pool + (6S)-5,6,7,8-tetrahydrofolate = (6R)-10-formyltetrahydrofolate
Not balanced or not checked.
Compounds:
- One carbon pool (MNXM1099597; sabiorkM:29858)
- (6S)-5,6,7,8-tetrahydrofolate (MNXM1103936; chebi:57453), C19H21N7O6, charge -2, SMILES NC1=NC2=C(N[C@@H](CNC3=CC=C(C(=O)N[C@@H](CCC(=O)[O-])C(=O)[O-])C=C3)CN2)C(=O)N1
- (6R)-10-formyltetrahydrofolate (MNXM1102376; chebi:195366), C20H21N7O7, charge -2, SMILES NC1=NC2=C(N[C@@H](CN(C=O)C3=CC=C(C(=O)N[C@@H](CCC(=O)[O-])C(=O)[O-])C=C3)CN2)C(=O)N1
EC numbers: 1.5.1.5 (methylenetetrahydrofolate dehydrogenase (NADP(+))); 3.5.4.9 (methenyltetrahydrofolate cyclohydrolase); 6.3.4.3 (formate--tetrahydrofolate ligase)

The same reaction in each source database:
- SABIO-RK 14115: 5,6,7,8-Tetrahydrofolate + One carbon pool = 10-Formyltetrahydrofolate
